MAGEA2: pathway-derived functional interactions
Reactome functional interaction network. Organism: Homo sapiens.

MAGEA2 is acted on by [expression control] BHLHE40, CEBPB, E2F6, EP300, FOXA1, FOXA2, HDAC2, HEY1, JUND, MAFF, MAFK, MYC, RXRA, SIN3A, TAF1, TCF7L2.